Organism: Homo sapiens
Source: CORUM
Cell line: MDCK cells; PDAC cells
Purification: fluorescent resonance energy transfer
Reference: PMID 23698361

Subunits (2):
- KRAS (KRas proto-oncogene, GTPase): GTPase KRas
- PDE6D (phosphodiesterase 6D): Retinal rod rhodopsin-sensitive cGMP 3',5'-cyclic phosphodiesterase subunit delta

Complex: KRAS-PDE6D complex
Correct localization and signaling of farnesylated KRAS are regulated by the prenyl-binding protein PDE6D, which maintains the spatial organization of KRAS by promoting its diffusion within the cytoplasm. Inhibitors of the KRAS–PDE6D interaction block oncogenic RAS signaling and suppress the proliferation of human pancreatic ductal adenocarcinoma cells dependent on oncogenic KRAS both in vitro and in vivo.
Functions: cytosol; Ras protein signal transduction; homeostasis of number of cells within a tissue
